Mutation-inactivated PAX8 to TSH-TG signaling pathway
KEGG network element N00785, Homo sapiens
Type: Variant

[Definition]
TSHB -> TSHR -> GNAS -> ADCY -> cAMP -> PKA -> PAX8* // TG

[Steps]
Step 1: TSHB activates TSHR.
Step 2: TSHR activates GNAS.
Step 3: GNAS activates ADCY (ADCY1, ADCY2, ADCY3, ADCY4, ADCY5, ADCY6, ADCY7, ADCY8, ADCY9).
Step 4: ADCY leads to cAMP (3', 5'-Cyclic AMP).
Step 5: cAMP activates PKA (PRKACA+PRKACB+PRKACG).
Step 6: PKA activates PAX8*.
Step 7: PAX8* has lost its interaction with TG.

[Variants]
* 7849v2 (PAX8*)  PAX8 mutation

[Metabolites]
* 3',5'-Cyclic AMP (C00575)

[Genes]
* TSHB; thyroid stimulating hormone subunit beta (GeneID 7252)
* TSHR; thyroid stimulating hormone receptor (GeneID 7253)
* GNAS; GNAS complex locus (GeneID 2778)
* ADCY1; adenylate cyclase 1 (GeneID 107)
* ADCY2; adenylate cyclase 2 (GeneID 108)
* ADCY3; adenylate cyclase 3 (GeneID 109)
* ADCY4; adenylate cyclase 4 (GeneID 196883)
* ADCY5; adenylate cyclase 5 (GeneID 111)
* ADCY6; adenylate cyclase 6 (GeneID 112)
* ADCY7; adenylate cyclase 7 (GeneID 113)
* ADCY8; adenylate cyclase 8 (GeneID 114)
* ADCY9; adenylate cyclase 9 (GeneID 115)
* PRKACA; protein kinase cAMP-activated catalytic subunit alpha (GeneID 5566)
* PRKACB; protein kinase cAMP-activated catalytic subunit beta (GeneID 5567)
* PRKACG; protein kinase cAMP-activated catalytic subunit gamma (GeneID 5568)
* PAX8; paired box 8 (GeneID 7849)
* TG; thyroglobulin (GeneID 7038)

[Network maps]
* TRH-TSH-TH signaling (nt06322)

[Diseases]
* Congenital nongoitrous hypothyroidism (CHNG) (H00250)

[References]
* Peters C et al. DIAGNOSIS OF ENDOCRINE DISEASE: Congenital hypothyroidism: update and perspectives Eur J Endocrinol 179:R297-R317 (2018) doi:10.1530/EJE-18-0383
* Vono-Toniolo J and Kopp P. Thyroglobulin gene mutations and other genetic defects associated with congenital hypothyroidism. Arq Bras Endocrinol Metabol 48:70-82 (2004) doi:10.1590/S0004-27302004000100009
* Congdon T et al. A novel mutation (Q40P) in PAX8 associated with congenital hypothyroidism and thyroid hypoplasia: evidence for phenotypic variability in mother and child. J Clin Endocrinol Metab 86:3962-7 (2001) doi:10.1210/jcem.86.8.7765
